MNXR101753: 5,10-methylenetetrahydrofolate reductase (FADH2)

Reaction: (6R)-5,10-methylene-5,6,7,8-tetrahydrofolate + FADH2 + 2 H(+) = (6S)-5-methyl-5,6,7,8-tetrahydrofolate + FAD
Mass and charge balanced.
EC numbers: 1.5.1.20 (methylenetetrahydrofolate reductase [NAD(P)H]); 1.7.99.5 (Transferred entry: 1.5.1.20)

The same reaction in each source database:
- BiGG MTHFR (5,10-methylenetetrahydrofolate reductase (FADH2)): 5-Methyltetrahydrofolate + Flavin adenine dinucleotide oxidized = Flavin adenine dinucleotide reduced + H+ + 5,10-Methylenetetrahydrofolate
- ModelSEED rxn00909 (methylenetetrahydrofolate reductase 1 (MTHFR1); 5,10-methylenetetrahydrofolate reductase; 5-Methyltetrahyfrofolate:(acceptor) oxidoreductase; R_R01222_c): 5-10-Methylenetetrahydrofolate + FADH2 = FAD + 5-Methyltetrahydrofolate
